Pathway: L-histidine biosynthesis
Organism: Rhizorhabdus wittichii (strain DSM 6014 / CCUG 31198 / JCM 15750 / NBRC 105917 / EY 4224 / RW1) (Sphingomonas wittichii)

Class: Amino-acid biosynthesis

Sub-pathway: L-histidine from 5-phospho-alpha-D-ribose 1-diphosphate
Step 1 of 9: ATP phosphoribosyltransferase, gene hisG (Swit_2777), UniProt A5VA16, EC 2.4.2.17
  1-(5-phospho-beta-D-ribosyl)-ATP + diphosphate = 5-phospho-alpha-D-ribose 1-diphosphate + ATP [RHEA:18473]
  Location: Cytoplasm
  Evidence for the pathway: by sequence model
Step 2 of 9: Phosphoribosyl-ATP pyrophosphatase, gene hisE (Swit_2565), UniProt A5V9F7, EC 3.6.1.31
  1-(5-phospho-beta-D-ribosyl)-ATP + H2O = 1-(5-phospho-beta-D-ribosyl)-5'-AMP + diphosphate + H(+) [RHEA:22828]
  Location: Cytoplasm
  Evidence for the pathway: by sequence model
Step 3 of 9: Phosphoribosyl-AMP cyclohydrolase, gene hisI (Swit_0577), UniProt A5V3S9, EC 3.5.4.19
  1-(5-phospho-beta-D-ribosyl)-5'-AMP + H2O = 1-(5-phospho-beta-D-ribosyl)-5-[(5-phospho-beta-D-ribosylamino)methylideneamino]imidazole-4-carboxamide [RHEA:20049]
  Cofactors: Mg(2+), Zn(2+)
  Location: Cytoplasm
  Evidence for the pathway: by sequence model
Step 4 of 9: 1-(5-phosphoribosyl)-5-[(5-phosphoribosylamino)methylideneamino] imidazole-4-carboxamide isomerase, gene hisA (Swit_2719), UniProt A5V9V9, EC 5.3.1.16
  1-(5-phospho-beta-D-ribosyl)-5-[(5-phospho-beta-D-ribosylamino)methylideneamino]imidazole-4-carboxamide = 5-[(5-phospho-1-deoxy-D-ribulos-1-ylimino)methylamino]-1-(5-phospho-beta-D-ribosyl)imidazole-4-carboxamide [RHEA:15469]
  Location: Cytoplasm
  Evidence for the pathway: by sequence model
Step 5 of 9: Imidazole glycerol phosphate synthase subunit HisF, gene hisF (Swit_2720), UniProt A5V9W0, EC 4.3.2.10
  5-[(5-phospho-1-deoxy-D-ribulos-1-ylimino)methylamino]-1-(5-phospho-beta-D-ribosyl)imidazole-4-carboxamide + L-glutamine = D-erythro-1-(imidazol-4-yl)glycerol 3-phosphate + 5-amino-1-(5-phospho-beta-D-ribosyl)imidazole-4-carboxamide + L-glutamate + H(+) [RHEA:24793]
  Location: Cytoplasm
  Function: IGPS catalyzes the conversion of PRFAR and glutamine to IGP, AICAR and glutamate. The HisF subunit catalyzes the cyclization activity that produces IGP and AICAR from PRFAR using the ammonia provided by the HisH subunit.
  Evidence for the pathway: by sequence model
Step 6 of 9: Imidazoleglycerol-phosphate dehydratase, gene hisB (Swit_2717), UniProt A5V9V7, EC 4.2.1.19
  D-erythro-1-(imidazol-4-yl)glycerol 3-phosphate = 3-(imidazol-4-yl)-2-oxopropyl phosphate + H2O [RHEA:11040]
  Location: Cytoplasm
  Evidence for the pathway: by sequence model
